Organism: Homo sapiens
Source: PhosphoSitePlus regulatory sites

Modified sites with a known effect (1):
- K220 ubiquitylation: DAPLSISkREQLEQQ | domain WASH_WAHD | function: intracellular localization | process: cytoskeletal reorganization | note: regulation of F-actin nucleation and retromer-mediated transport, endosomal protein recycling | PMID 23452853

Protein: WASHC1 (WASH complex subunit 1)
UniProt: A8K0Z3
